# Palmoplantar keratoderma
Organism: Homo sapiens
Source: UniProt keyword, keyword

Members (40):
AAGAB, AQP5, CAST, CTSC, DSG1, DSP, GJA1, GJB2, GJB3, GJB4, GJB6, JUP, KANK2, KDSR, KRT1, KRT14, KRT16, KRT17, KRT6A, KRT6B, KRT6C, KRT83, KRT9, LORICRIN, MBTPS2, PERP, POMP, RHBDF2, RSPO1, SASH1, SERPINB7, SLURP1, SMARCAD1, SNAP29, TAT, TRPM4, TRPV3, TUFT1, VPS33B, WNT10A